Regulated entity: IRAG1
Type: protein
Organism: Homo sapiens
Identifier: Q9Y6F6
Protein name: Inositol 1,4,5-triphosphate receptor associated 1

Curated causal relations that act on it:
BTF3 (Transcription factor BTF3) represses the expression of IRAG1 by transcriptional regulation (indirect).
  Evidence (PMID 17312387; Homo sapiens, pancreatic cancer cell): In contrast, BTF3 silencing resulted in down-regulation of several cancer-associated genes, including EPHB2, ABL2, HPSE2 and ATM, and up-regulation of KRAG, RRAS2, NFkappa-B, MRVI1, MADCAM1 and others. In conclusion, BTF3 is overexpressed in PDAC, where it acts as a transcriptional regulator rather than a direct modulator of apoptosis.